HTR3E (5-hydroxytryptamine (serotonin) receptor 3, family member E)
Signalling relations curated in SPIKE. Organism: Homo sapiens.

- Upstream: MIR510 inhibits (-) HTR3E. Luciferase activity assay [Kapeller 2008, PMID 18614545]